USP41P (Homo sapiens): relations recorded in Comparative Toxicogenomics Database
Gene-to-gene relations here were derived automatically, often by joining two papers through a shared chemical. They need not mean that one gene acts on the other.

USP41P has its expression controlled by INS [PMID 28628672].
USP41P is affected by 3-isobutyl-1-methyl-7H-xanthine [PMID 28628672]; 4,4'-sulfonyldiphenol [PMID 28628672]; S-(1,2-dichlorovinyl)-L-cysteine [PMID 35811015]; all-trans-retinoic acid [PMID 33167477]; bis(2-ethylhexyl) phthalate [PMID 31163220]; bisphenol A [PMID 28628672, 29275510]; dexamethasone [PMID 28628672]; doxorubicin [PMID 29803840]; indometacin [PMID 28628672]; urethane [PMID 28818685].